Gal-(K)4
Type: peptide

Targets:
1. GAL1 receptor [GALR1] (agonist; pKi 9.4; human; PMID 19199479)
2. GAL2 receptor [GALR2] (agonist; pKi 7.6; human; PMID 19199479)